# Flagellar biosynthetic protein FliQ (fliQ, b1949, UniProt P0AC07)

Organism: Escherichia coli K-12 MG1655
General function: protein secretion
Specific function: Required for the assembly of the rivet at the earliest stage of flagellar biosynthesis.

## Gene Ontology
Function: bacterial-type flagellum assembly; bacterial-type flagellum basal body; integral component of membrane; plasma membrane; protein secretion